Automatic matches of the figure's words to Homo sapiens gene names (unchecked): EGFR, ADAM17, RHBDF1, AP1B1, TGFA

Caption: Schematic representation of RHBDF1-facilitated membrane trafficking of pro-TGFα via CCV pathway. The diagram depicts the formation of a RHBDF1/auxilin-2 protein complex, after CCV coating and budding in response to GPCR stimulation enables the recruitment of HSC70, which initiates clathrin uncoating from CCV to release pro-TGFα for shedding and, consequently, EGFR activation. Removal of RHBDF1 abolishes the recruitment of HSC70 to auxilin-2, resulting in failure of clathrin uncoating in pro-TGFα-containing CCV.
Paper: Human rhomboid family-1 modulates clathrin coated vesicle-dependent pro-transforming growth factor α membrane trafficking to promote breast cancer progression. Jie Li, et al. EBioMedicine. 2018 Oct;36:229-240. PMC6197618, F6
Pathway figure: RHBDF1-facilitated membrane trafficking of pro-TGFA via CCV pathway
